# GAS1
Organism: Homo sapiens
Protein name: Growth arrest-specific protein 1

Ligands in cell-cell communication lists:
1. SHH (Sonic hedgehog protein): listed by CellTalkDB, Cellinker (via LIANA), ConnectomeDB2025, LIANA consensus, LRdb, connectomeDB2020; secreted ligand; inferred from the human pair; PMID 17848687, 25535338
2. DHH (Desert hedgehog protein): listed by ConnectomeDB2025; PMID 33028094